Metabolic and molecular changes associated with apoptotic pathway in nonalcoholic fatty liver disease (NAFLD) and hepatocellular carcinoma (HCC)
The Role of Histone Acetylation-/Methylation-Mediated Apoptotic Gene Regulation in Hepatocellular Carcinoma. Pradeep Kumar Rajan, et al. Int J Mol Sci. 2020 Dec;21(23):8894. PMC7727670, Figure 4

Schematic representation of metabolic and molecular changes associated with apoptotic pathway in nonalcoholic fatty liver disease (NAFLD) and hepatocellular carcinoma (HCC).

Text mining of the figure suggests these Homo sapiens genes: MAPK8, MAPK9, MAPK10, NFKB1, NFKB2, REL, RELA, RELB, CASP1, CASP2, CASP8, CASP9, CASP14, CASP12, CASP3, CASP4, CASP5, CASP6, CASP7, CASP10
